paraquat (Homo sapiens): relations recorded in Comparative Toxicogenomics Database

paraquat is used to produce hydrogen peroxide; hydroxyl; superoxide.
paraquat reacts with diaziquone; diquat.